Organism: Escherichia coli K-12
EC: 3.3.2.12; 1.17.1.7

Reactions catalysed:
2-Oxepin-2(3H)-ylideneacetyl-CoA + Water => 3-Oxo-5,6-dehydrosuberyl-CoA semialdehyde
3-Oxo-5,6-dehydrosuberyl-CoA semialdehyde + Water + NADP => Hydrogen Ion + NADPH + 3-Oxo-5,6-dehydrosuberyl-CoA

Function:
Involved in oxidoreductase activity. Specific function unknown.

Enzyme or complex: Protein maoC  (Protein maoC, maoC, UniProt P77455)